A KEGG ortholog group

The ortholog described above: BTB/POZ domain-containing protein 16
KEGG ortholog K10487
Symbol: BTBD16

[Genes in model organisms]
Homo sapiens (human): BTBD16
Mus musculus (house mouse): Btbd16
Rattus norvegicus (rat): Btbd16
